Left side:
- a 2-acylglycerol [2-monoglyceride]: CHEBI:17389; formula C4H7O4R, charge 0; SMILES [1*]C(=O)OC(CO)CO
- hexadecanoyl-CoA [palmitoyl-CoA(4−)]: CHEBI:57379; formula C37H62N7O17P3S, charge -4; SMILES CCCCCCCCCCCCCCCC(=O)SCCNC(=O)CCNC(=O)[C@H](O)C(C)(C)COP(=O)([O-])OP(=O)([O-])OC[C@H]1O[C@@H](n2cnc3c(N)ncnc32)[C@H](O)[C@@H]1OP(=O)([O-])[O-]
Right side:
- a 1-hexadecanoyl-2-acylglycerol [1-palmitoyl-2-acylglycerol]: CHEBI:156324; formula C20H37O5R, charge 0; SMILES *C(=O)OC(CO)COC(=O)CCCCCCCCCCCCCCC
- CoA [coenzyme A(4−)]: CHEBI:57287; formula C21H32N7O16P3S, charge -4; SMILES CC(C)(COP(=O)([O-])OP(=O)([O-])OC[C@H]1O[C@@H](n2cnc3c(N)ncnc32)[C@H](O)[C@@H]1OP(=O)([O-])[O-])[C@@H](O)C(=O)NCCC(=O)NCCS
Reaction SMILES (left to right): [1*]C(=O)OC(CO)CO.CCCCCCCCCCCCCCCC(=O)SCCNC(=O)CCNC(=O)[C@H](O)C(C)(C)COP(=O)([O-])OP(=O)([O-])OC[C@H]1O[C@@H](N2C=NC3=C2N=CN=C3N)[C@H](O)[C@@H]1OP(=O)([O-])[O-]>>*C(=O)OC(CO)COC(=O)CCCCCCCCCCCCCCC.CC(C)(COP(=O)([O-])OP(=O)([O-])OC[C@H]1O[C@@H](N2C=NC3=C2N=CN=C3N)[C@H](O)[C@@H]1OP(=O)([O-])[O-])[C@@H](O)C(=O)NCCC(=O)NCCS
Status: approved, chemically balanced.

Enzymes curated in Swiss-Prot (2 proteins, 2 organisms):
- Mus musculus (Mouse): Lpgat1, Acyl-CoA:lysophosphatidylglycerol acyltransferase 1 (Q91YX5; physiological direction left-to-right; experimental; PMID:20018982)
- Homo sapiens (Human): LPGAT1, Acyl-CoA:lysophosphatidylglycerol acyltransferase 1 (Q92604; physiological direction left-to-right; by similarity)

Literature: PMID:20018982

These participants make up RHEA:65096: a 2-acylglycerol + hexadecanoyl-CoA = a 1-hexadecanoyl-2-acylglycerol + CoA
